Curated chemical-gene interactions, Comparative Toxicogenomics Database
Organism: Murinae

The compound results in increased expression of:
- HIF1A (PMID 16046841)

Compound: cobaltous chloride (MeSH C018021)
